Category: desmosome
Organism: Homo sapiens
Source: OmniPath, functional category of intercellular communication

Members (7):
1. DSC1, DSC2, DSC3, DSG1, DSG2, DSG3, DSG4